Curated chemical-gene interactions, Comparative Toxicogenomics Database
Organism: Mus musculus

Interactions in context:
- the compound analog binds to and results in increased activity of OR5D18 protein (PMID 21142015)

Compound: Vanillic Acid (MeSH D014641)
